Equation: (R)-glycerate + ATP = (2R)-3-phosphoglycerate + ADP + H(+)
Left side:
- (R)-glycerate [D-glycerate]: CHEBI:16659; formula C3H5O4, charge -1; SMILES O=C([O-])[C@H](O)CO
- ATP [ATP(4−)]: CHEBI:30616; formula C10H12N5O13P3, charge -4; SMILES Nc1ncnc2c1ncn2[C@@H]1O[C@H](COP(=O)([O-])OP(=O)([O-])OP(=O)([O-])[O-])[C@@H](O)[C@H]1O
Right side:
- (2R)-3-phosphoglycerate [3-phosphonato-D-glycerate(3−)]: CHEBI:58272; formula C3H4O7P, charge -3; SMILES O=C([O-])[C@H](O)COP(=O)([O-])[O-]
- ADP [ADP(3−)]: CHEBI:456216; formula C10H12N5O10P2, charge -3; SMILES Nc1ncnc2c1ncn2[C@@H]1O[C@H](COP(=O)([O-])OP(=O)([O-])[O-])[C@@H](O)[C@H]1O
- H(+) [hydron]: CHEBI:15378; formula H, charge 1; SMILES [H+]
Reaction SMILES (left to right): O=C([O-])[C@H](O)CO.NC1=NC=NC2=C1N=CN2[C@@H]1O[C@H](COP(=O)([O-])OP(=O)([O-])OP(=O)([O-])[O-])[C@@H](O)[C@H]1O>>O=C([O-])[C@H](O)COP(=O)([O-])[O-].NC1=NC=NC2=C1N=CN2[C@@H]1O[C@H](COP(=O)([O-])OP(=O)([O-])[O-])[C@@H](O)[C@H]1O.[H+]
Status: approved, chemically balanced.

Enzymes curated in Swiss-Prot (15 proteins, 15 organisms):
- Arabidopsis thaliana (Mouse-ear cress): GLYK (Q944I4; experimental; PMID:15980259)
- Homo sapiens (Human): GLYCTK (Q8IVS8; experimental; PMID:20949620)
- Bacillus cereus (strain ATCC 10987 / NRS 248): glxK (Q9XBL1)
- Bacillus subtilis (strain 168): glxK (P42100)
- Bos taurus (Bovine): GLYCTK (Q2KJF7; by similarity)
- Danio rerio (Zebrafish) (Brachydanio rerio): glyctk (Q08BL7; by similarity)
- Drosophila melanogaster (Fruit fly): Glyctk (Q9VQC4; by similarity)
- Escherichia coli (strain K12): glxK (P77364)
- Haemophilus influenzae (strain ATCC 51907 / DSM 11121 / KW20 / Rd): glxK (P44507)
- Halalkalibacterium halodurans (strain ATCC BAA-125 / DSM 18197 / FERM 7344 / JCM 9153 / C-125) (Bacillus halodurans): glxK (Q9Z9P2)
- Macaca fascicularis (Crab-eating macaque) (Cynomolgus monkey): GLYCTK (Q9BE01; by similarity)
- Mus musculus (Mouse): Glyctk (Q8QZY2; by similarity)
- Neisseria meningitidis serogroup A / serotype 4A (strain DSM 15465 / Z2491): glxK (P57098)
- Neisseria meningitidis serogroup B (strain ATCC BAA-335 / MC58): glxK (P57099)
- Rattus norvegicus (Rat): Glyctk (Q0VGK3; by similarity)

Literature: PMID:5325263, PMID:13416296, PMID:15980259, PMID:16753811, PMID:6307152

Enzyme classification: EC 2.7.1.31, glycerate 3-kinase
Gene Ontology function: GO:0008887 glycerate kinase activity
Cross-references: EcoCyc GLY3KIN-RXN; MetaCyc GLY3KIN-RXN; Reactome R-HSA-6799495.3; KEGG R01514
Rhea entry RHEA:23516.
